RYBP (RING1 and YY1 binding protein)
Homo sapiens, CollecTRI

Content: signed transcription factor to target gene interactions collected from curated and text-mined resources

Targets with no sign in the literature, counted as activated by default (1):
- CDC6 (cell division cycle 6): NTNU curated; PMID 12411495
